NUMBL (numb homolog (Drosophila)-like)
Signalling relations curated in SPIKE. Organism: Homo sapiens.

- Upstream: MIR122 inhibits (-) NUMBL. Luciferase activity assay [Tsai 2009, PMID 19296470]
- Interacts with: EGFR [PMID 16273093]; APP [PMID 12011466]; NOTCH1 [PMID 9169836]; RBFOX1 (Y2H) [PMID 16713569]; ATXN1 (IP) [PMID 16713569]; LNX2 (IP) [PMID 16713569]; EPS15 (IP) [PMID 16713569]